MNXR96274: Mixotrophic Biomass Ecuation

Reaction: 0.63107 diphosphate (MNXM11) [side 1] + 38.39 ADP (MNXM40333) [side 1] + 38.3862 phosphate (MNXM9) [side 1] = BIOMASS [side 1] + 0.0016142 gamma-carotene (MNXM1048) [side 1] + 4.4667e-05 NADH (MNXM10) [side 1] + 0.13735 UTP (MNXM1101474) [side 1] + 0.0002233 (6R)-5,10-methylene-5,6,7,8-tetrahydrofolate (MNXM1102150) [side 1] + 0.000223 (6R)-10-formyltetrahydrofolate (MNXM1102376) [side 1] + 0.13259 GTP (MNXM1103553) [side 1] + 0.1241 CTP (MNXM1103718) [side 1] + 0.00022333 (6S)-5,6,7,8-tetrahydrofolate (MNXM1103936) [side 1] + 0.000279 acetyl-CoA (MNXM1104266) [side 1] + 0.000223 adenosylcob(III)alamin (MNXM1104551) [side 1] + 9.8267e-05 succinyl-CoA (MNXM1104774) [side 1] + 0.39075 L-alanine (MNXM1105732) [side 1] + 3.1267e-05 malonyl-CoA (MNXM1106093) [side 1] + 0.52501 L-leucine (MNXM1106761) [side 1] + 0.000223 Fe(II)-heme o (MNXM1107744) [side 1] + 0.085649 L-histidine (MNXM1107769) [side 1] + 0.18658 L-asparagine (MNXM1107821) [side 1] + 0.0034222 all-trans-beta-carotene (MNXM1108250) [side 1] + 0.23611 L-proline (MNXM114) [side 1] + 0.03327 putrescine (MNXM118) [side 1] + 0.0067443 spermidine (MNXM124) [side 1] + 0.004512 Ca(2+) (MNXM128) [side 1] + 0.000223 S-adenosyl-L-methionine (MNXM1363767) [side 1] + 0.000223 (6S)-5-methyl-5,6,7,8-tetrahydrofolate (MNXM1363963) [side 1] + 0.0002233 FAD (MNXM1364149) [side 1] + 0.1926 L-lysine (MNXM1364268) [side 1] + 0.0016444 phylloquinone (MNXM1364296) [side 1] + 0.23149 L-aspartate (MNXM1364497) [side 1] + 0.0029056 all-trans-zeaxanthin (MNXM1364630) [side 1] + 5.353e-05 undecaprenyl diphosphate (MNXM1364680) [side 1] + 0.025228 lipid A disaccharide (E. coli) (MNXM1370477) [side 1] + 0.006816 Fe(2+) (MNXM1370983) [side 1] + 0.006816 Fe(3+) (MNXM1370984) [side 1] + 0.25278 L-threonine (MNXM142) [side 1] + 0.023887 Sulfoquinovosyldiacylglycerol (n-C16 0) (MNXM146235) [side 1] + 0.0017653 1,2-Diacyl-3-beta-D-galactosyl-sn-glycerol (n-C16 1) (MNXM146469) [side 1] + 0.030329 1,2-Diacyl-3-beta-D-galactosyl-sn-glycerol (n-C16) (MNXM146470) [side 1] + 7.8137e-05 1,2-Diacyl-3-beta-D-galactosyl-sn-glycerol (n-C18 0) (MNXM146471) [side 1] + 0.00072349 1,2-Diacyl-3-beta-D-galactosyl-sn-glycerol (n-C18 1) (MNXM146472) [side 1] + 0.00072349 1,2-Diacyl-3-beta-D-galactosyl-sn-glycerol (n-C18 1) (MNXM146473) [side 1] + 0.0096572 1,2-Diacyl-3-beta-D-galactosyl-sn-glycerol (n-C18 2) (MNXM146474) [side 1] + 0.014397 1,2-Diacyl-3-beta-D-galactosyl-sn-glycerol (n-C18 3) (MNXM146475) [side 1] + 7.2349e-05 1,2-Diacyl-3-beta-D-galactosyl-sn-glycerol (n-C18 3) (MNXM146476) [side 1] + 0.00043409 1,2-Diacyl-3-beta-D-galactosyl-sn-glycerol (n-C18 4) (MNXM146477) [side 1] + 0.025228 Peptidoglycan subunit of Synechocystis sp. PCC8603 (MNXM146607) [side 2] + 0.0015338 Digalactosyl-diacylglycerol(n-C16 1) (MNXM147087) [side 1] + 0.020767 Digalactosyl-diacylglycerol(n-C16) (MNXM147088) [side 1] + 0.0003552 Digalactosyl-diacylglycerol(n-C18 0) (MNXM147089) [side 1] + 0.00046418 Digalactosyl-diacylglycerol(n-C18 1) (MNXM147090) [side 1] + 0.00046418 Digalactosyl-diacylglycerol(n-C18 1) (MNXM147091) [side 1] + 0.0053017 Digalactosyl-diacylglycerol(n-C18 2) (MNXM147092) [side 1] + 0.011532 Digalactosyl-diacylglycerol(n-C18 3) (MNXM147093) [side 1] + 0.00015136 Digalactosyl-diacylglycerol(n-C18 3) (MNXM147094) [side 1] + 0.00062563 Digalactosyl-diacylglycerol(n-C18 4) (MNXM147095) [side 1] + 1e-06 Phosphatidylglycerol (dioctadec-6-9-12-15-tetraenoyl, n-C18 4) (MNXM147280) [side 1] + 1e-06 Phosphatidylglycerol (dioctadec-6-9-12-trienoyl, n-C18 3) (MNXM147281) [side 1] + 0.0012947 Phosphatidylglycerol (dioctadec-9-12-15-trienoyl, n-C18 3) (MNXM147282) [side 1] + 0.0051823 Phosphatidylglycerol (dioctadec-9-12-dienoyl, n-C18 2) (MNXM147283) [side 1] + 0.00051025 Phosphatidylglycerol (dioctadec-9-enoyl, n-C18 1) (MNXM147284) [side 1] + 0.0027596 Sulfoquinovosyldiacylglycerol (n-C16 1) (MNXM147312) [side 1] + 0.00052434 Sulfoquinovosyldiacylglycerol (n-C18 0) (MNXM147313) [side 1] + 0.0030684 Sulfoquinovosyldiacylglycerol (n-C18 1) (MNXM147314) [side 1] + 0.0030684 Sulfoquinovosyldiacylglycerol (n-C18 1) (MNXM147315) [side 1] + 0.0081564 Sulfoquinovosyldiacylglycerol (n-C18 2) (MNXM147316) [side 1] + 0.00025246 Sulfoquinovosyldiacylglycerol (n-C18 3) (MNXM147317) [side 1] + 0.00034956 Sulfoquinovosyldiacylglycerol (n-C18 3) (MNXM147318) [side 1] + 1e-06 Sulfoquinovosyldiacylglycerol (n-C18 4) (MNXM147319) [side 1] + 0.31019 L-valine (MNXM199) [side 1] + 0.003029 Mn(2+) (MNXM2255) [side 1] + 0.00022333 heme b (MNXM249) [side 1] + 0.00022333 riboflavin (MNXM270) [side 1] + 0.00026324 (+)-alpha-tocopherol (MNXM2741) [side 1] + 0.003787 Na(+) (MNXM27) [side 1] + 0.026311 dATP (MNXM286) [side 1] + 0.33982 glycine (MNXM29) [side 1] + 0.000223 chorismate (MNXM337) [side 1] + 0.024092 dGTP (MNXM344) [side 1] + 0.0025182 echinenone (MNXM3591) [side 1] + 0.024022 dCTP (MNXM360) [side 1] + 0.25602 L-glutamine (MNXM37) [side 1] + 0.026402 dTTP (MNXM394) [side 1] + 38.5262 ATP (MNXM3) [side 1] + 1.4478e-05 beta-tocopherol (MNXM4488) [side 1] + 0.000223 glutathione (MNXM490899) [side 1] + 0.00022376 delta-tocopherol (MNXM5121) [side 1] + 0.003787 sulfate (MNXM58) [side 1] + 0.00011167 NADP(+) (MNXM5) [side 1] + 0.0075733 Mg(2+) (MNXM653) [side 1] + 0.0030293 molybdate (MNXM726092) [side 1] + 0.0001675 CoA (MNXM727276) [side 1] + 0.28889 L-isoleucine (MNXM728337) [side 1] + 0.003008 Zn(2+) (MNXM729215) [side 1] + 0.01136 NH4(+) (MNXM729302) [side 1] + 0.003008 Cu(2+) (MNXM731166) [side 1] + 0.00051025 Phosphatidylglycerol (dioctadec-11-enoyl, n-C18:1) (MNXM731815) [side 1] + 1.4478e-05 Gamma-Tocopherol (MNXM733036) [side 1] + 0.0079965 dipalmitoyl phosphatidylglycerol (MNXM734041) [side 1] + 0.021191 Chlorophyll a (MNXM736583) [side 1] + 0.00027416 distearoyl phosphatidylglycerol (MNXM737492) [side 1] + 0.26713 L-serine (MNXM737787) [side 1] + 0.000223 Heme A (MNXM737850) [side 1] + 0.045834 L-cysteine (MNXM738068) [side 1] + 0.000335 NADPH (MNXM738702) [side 1] + 0.090279 L-methionine (MNXM738804) [side 1] + 0.23195 L-arginine (MNXM739527) [side 1] + 0.00013632 Phosphatidylglycerol (dihexadec-9-enoyl, n-C16:1) (MNXM739991) [side 1] + 0.27871 L-glutamate (MNXM741173) [side 1] + 0.071297 L-tryptophan (MNXM741553) [side 1] + 0.18473 L-phenylalanine (MNXM741664) [side 1] + 0.13426 L-tyrosine (MNXM76) [side 1] + 0.0017867 NAD(+) (MNXM8) [side 1] + 0.0030293 Co(2+) (MNXM90960) [side 1] + 0.1692 K(+) (MNXM95) [side 1] + 33.7899 H2O (WATER) [side 1]
Not balanced or not checked. Transport between compartments.

The same reaction in each source database:
- BiGG BIOMASS_Ec_SynMixo (Mixotrophic Biomass Ecuation): 38.39 ADP C10H12N5O10P2 [cytosol] + 38.39 H+ [cytosol] + 38.3862 Phosphate [cytosol] + 0.63107 Diphosphate [cytosol] = BIOMASS [cytosol] + 0.000223 10-Formyltetrahydrofolate [cytosol] + 0.000223 5-Methyltetrahydrofolate [cytosol] + 0.000279 Acetyl-CoA [cytosol] + 0.000223 Adenosylcobalamin [cytosol] + 0.39075 L-Alanine [cytosol] + 0.000223 S-Adenosyl-L-methionine [cytosol] + 0.23195 L-Arginine [cytosol] + 0.18658 L-Asparagine [cytosol] + 0.23149 L-Aspartate [cytosol] + 38.5262 ATP C10H12N5O13P3 [cytosol] + 0.004512 Calcium [cytosol] + 0.000223 Chorismate [cytosol] + 0.0001675 Coenzyme A [cytosol] + 0.0030293 Co2+ [cytosol] + 0.1241 CTP C9H12N3O14P3 [cytosol] + 0.003008 Copper [cytosol] + 0.045834 L-Cysteine [cytosol] + 0.026311 DATP C10H12N5O12P3 [cytosol] + 0.024022 DCTP C9H12N3O13P3 [cytosol] + 0.024092 DGTP C10H12N5O13P3 [cytosol] + 0.026402 DTTP C10H13N2O14P3 [cytosol] + 0.0002233 Flavin adenine dinucleotide oxidized [cytosol] + 0.006816 Fe2+ mitochondria [cytosol] + 0.006816 Iron (Fe3+) [cytosol] + 0.25602 L-Glutamine [cytosol] + 0.27871 L-Glutamate [cytosol] + 0.33982 Glycine [cytosol] + 0.000223 Reduced glutathione [cytosol] + 0.13259 GTP C10H12N5O14P3 [cytosol] + 33.7899 H2O H2O [cytosol] + 0.000223 Heme O C49H56FeN4O5 [cytosol] + 0.085649 L-Histidine [cytosol] + 0.28889 L-Isoleucine [cytosol] + 0.1692 Potassium [cytosol] + 0.52501 L-Leucine [cytosol] + 0.025228 Lipid A Disaccharide [cytosol] + 0.1926 L-Lysine [cytosol] + 3.1267e-05 Malonyl CoA C24H33N7O19P3S [cytosol] + 0.090279 L-Methionine [cytosol] + 0.0075733 Magnesium [cytosol] + 0.0002233 5,10-Methylenetetrahydrofolate [cytosol] + 0.003029 Manganese [cytosol] + 0.0030293 Molybdate [cytosol] + 0.003787 Sodium [cytosol] + 0.0017867 Nicotinamide adenine dinucleotide [cytosol] + 4.4667e-05 Nicotinamide adenine dinucleotide - reduced [cytosol] + 0.00011167 Nicotinamide adenine dinucleotide phosphate [cytosol] + 0.000335 Nicotinamide adenine dinucleotide phosphate - reduced [cytosol] + 0.01136 Ammonium [cytosol] + 0.0079965 Phosphatidylglycerol (dihexadecanoyl, n-C16:0) [cytosol] + 0.00013632 Phosphatidylglycerol (dihexadec-9-enoyl, n-C16:1) [cytosol] + 0.00027416 Phosphatidylglycerol (dioctadecanoyl, n-C18:0) [cytosol] + 0.00051025 Phosphatidylglycerol (dioctadec-11-enoyl, n-C18:1) [cytosol] + 0.18473 L-Phenylalanine [cytosol] + 0.00022333 Protoheme C34H30FeN4O4 [cytosol] + 0.23611 L-Proline [cytosol] + 0.03327 Putrescine [cytosol] + 0.00022333 Riboflavin C17H20N4O6 [cytosol] + 0.26713 L-Serine [cytosol] + 0.003787 Sulfate [cytosol] + 0.0067443 Spermidine [cytosol] + 9.8267e-05 Succinyl-CoA [cytosol] + 0.00022333 5,6,7,8-Tetrahydrofolate [cytosol] + 0.25278 L-Threonine [cytosol] + 0.071297 L-Tryptophan [cytosol] + 0.13426 L-Tyrosine [cytosol] + 5.353e-05 Undecaprenyl diphosphate [cytosol] + 0.13735 UTP C9H11N2O15P3 [cytosol] + 0.31019 L-Valine [cytosol] + 0.003008 Zinc [cytosol] + 0.000223 Heme A C49H55FeN4O6 [cytosol] + 0.0034222 Beta-Carotene [cytosol] + 0.0029056 Zeaxanthin [cytosol] + 0.0025182 Echinenone [cytosol] + 0.021191 Chlorophyll a [cytosol] + 0.030329 1,2-Diacyl-3-beta-D-galactosyl-sn-glycerol (n-C16) [cytosol] + 0.020767 Digalactosyl-diacylglycerol(n-C16) [cytosol] + 0.0017653 1,2-Diacyl-3-beta-D-galactosyl-sn-glycerol (n-C16 1) [cytosol] + 0.0015338 Digalactosyl-diacylglycerol(n-C16 1) [cytosol] + 7.8137e-05 1,2-Diacyl-3-beta-D-galactosyl-sn-glycerol (n-C18 0) [cytosol] + 0.0003552 Digalactosyl-diacylglycerol(n-C18 0) [cytosol] + 0.00072349 1,2-Diacyl-3-beta-D-galactosyl-sn-glycerol (n-C18 1) [cytosol] + 0.00046418 Digalactosyl-diacylglycerol(n-C18 1) [cytosol] + 0.00072349 1,2-Diacyl-3-beta-D-galactosyl-sn-glycerol (n-C18 1) [cytosol] + 0.00046418 Digalactosyl-diacylglycerol(n-C18 1) [cytosol] + 0.0096572 1,2-Diacyl-3-beta-D-galactosyl-sn-glycerol (n-C18 2) [cytosol] + 0.0053017 Digalactosyl-diacylglycerol(n-C18 2) [cytosol] + 0.014397 1,2-Diacyl-3-beta-D-galactosyl-sn-glycerol (n-C18 3) [cytosol] + 0.011532 Digalactosyl-diacylglycerol(n-C18 3) [cytosol] + 7.2349e-05 1,2-Diacyl-3-beta-D-galactosyl-sn-glycerol (n-C18 3) [cytosol] + 0.00015136 Digalactosyl-diacylglycerol(n-C18 3) [cytosol] + 0.00043409 1,2-Diacyl-3-beta-D-galactosyl-sn-glycerol (n-C18 4) [cytosol] + 0.00062563 Digalactosyl-diacylglycerol(n-C18 4) [cytosol] + 0.0016142 Gamma-Carotene [cytosol] + 0.00051025 Phosphatidylglycerol (dioctadec-9-enoyl, n-C18 1) [cytosol] + 0.0051823 Phosphatidylglycerol (dioctadec-9-12-dienoyl, n-C18 2) [cytosol] + 1e-06 Phosphatidylglycerol (dioctadec-6-9-12-trienoyl, n-C18 3) [cytosol] + 0.0012947 Phosphatidylglycerol (dioctadec-9-12-15-trienoyl, n-C18 3) [cytosol] + 1e-06 Phosphatidylglycerol (dioctadec-6-9-12-15-tetraenoyl, n-C18 4) [cytosol] + 0.025228 Peptidoglycan subunit of Synechocystis sp. PCC8603 [periplasm] + 0.023887 Sulfoquinovosyldiacylglycerol (n-C16 0) [cytosol] + 0.0027596 Sulfoquinovosyldiacylglycerol (n-C16 1) [cytosol] + 0.00025246 Sulfoquinovosyldiacylglycerol (n-C18 3) [cytosol] + 0.00052434 Sulfoquinovosyldiacylglycerol (n-C18 0) [cytosol] + 0.0030684 Sulfoquinovosyldiacylglycerol (n-C18 1) [cytosol] + 0.0030684 Sulfoquinovosyldiacylglycerol (n-C18 1) [cytosol] + 0.0081564 Sulfoquinovosyldiacylglycerol (n-C18 2) [cytosol] + 0.00034956 Sulfoquinovosyldiacylglycerol (n-C18 3) [cytosol] + 1e-06 Sulfoquinovosyldiacylglycerol (n-C18 4) [cytosol] + 1.4478e-05 Gamma-Tocopherol [cytosol] + 0.00026324 Alpha-Tocopherol [cytosol] + 0.00022376 Delta-Tocopherol [cytosol] + 1.4478e-05 Beta-Tocopherol [cytosol] + 0.0016444 Phylloquinone [cytosol]
